SOX17
Type: protein
Organism: Homo sapiens
Identifier: Q9H6I2
Protein name: Transcription factor SOX-17

Curated causal relations that act on it:
1. NANOG (Homeobox protein NANOG) represses the expression of SOX17 by transcriptional regulation (indirect).
  Evidence (PMID 22795133; Homo sapiens, mesenchymal stem cell): Knockdown of Oct4 or Nanog induced an increase in the expression of Pax6, Gata4, Gata6, Sox17, and FoxA2 in E, H, and p21KD MSCs ( Figure 3F and Figure S2D)
2. POU5F1 (POU domain, class 5, transcription factor 1) represses the expression of SOX17 by transcriptional regulation (indirect).
  Evidence (PMID 22795133; Homo sapiens, mesenchymal stem cell): Knockdown of Oct4 or Nanog induced an increase in the expression of Pax6, Gata4, Gata6, Sox17, and FoxA2 in E, H, and p21KD MSCs ( Figure 3F and Figure S2D)